hexabromocyclododecane
Macoma balthica, Comparative Toxicogenomics Database, MeSH C089796

Effects on cell and tissue processes:
- hexabromocyclododecane results in decreased nucleolus organization, in Gills, Micronuclei, Chromosome-Defective (PMID 19850360)
- hexabromocyclododecane results in decreased nucleus, in Gills, Cell Nucleus (PMID 19850360)
- hexabromocyclododecane results in increased positive regulation of cell death, in Gills, Cells (PMID 19850360)
